Reaction: apo-[3-methylcrotonoyl-CoA:carbon-dioxide ligase (ADP-forming)] + biotin + ATP = holo-[3-methylcrotonoyl-CoA:carbon-dioxide ligase (ADP-forming)] + diphosphate + AMP
Not balanced or not checked.
Compounds:
- apo-[3-methylcrotonoyl-CoA:carbon-dioxide ligase (ADP-forming)] (MNXM1090161; rheaG:10514)
- biotin (MNXM304; chebi:57586), C10H15N2O3S, charge -1, SMILES O=C([O-])CCCC[C@@H]1SC[C@@H]2NC(=O)N[C@@H]21
- ATP (MNXM3; chebi:30616), C10H12N5O13P3, charge -4, SMILES NC1=NC=NC2=C1N=CN2[C@@H]1O[C@H](COP(=O)([O-])OP(=O)([O-])OP(=O)([O-])[O-])[C@@H](O)[C@H]1O
- holo-[3-methylcrotonoyl-CoA:carbon-dioxide ligase (ADP-forming)] (MNXM1090162; rheaG:10515)
- diphosphate (MNXM11; chebi:33019), HO7P2, charge -3, SMILES [H]OP(=O)([O-])OP(=O)([O-])[O-]
- AMP (MNXM728294; chebi:456215), C10H12N5O7P, charge -2, SMILES NC1=NC=NC2=C1N=CN2[C@@H]1O[C@H](COP(=O)([O-])[O-])[C@@H](O)[C@H]1O

The same reaction in each source database:
- Rhea: apo-[3-methylcrotonoyl-CoA:carbon-dioxide ligase (ADP-forming)] + biotin + ATP = holo-[3-methylcrotonoyl-CoA:carbon-dioxide ligase (ADP-forming)] + AMP + diphosphate + H(+)

Names: biotin--[methylcrotonoyl-CoA-carboxylase] ligase
EC numbers: 6.3.4.11 (biotin--[methylcrotonoyl-CoA-carboxylase] ligase)
Source identifiers: Rhea 24376
MetaNetX MNXR166346
